Response to hypoxia enabled by g0s2 Drer
Organism: Danio rerio
Type: Gene Ontology causal activity model

Activities:
1. activity of g0s2 [PMID 31916304]
   is causally upstream of or within response to hypoxia [PMID 31916304]
Other statements:
- g0s2
- molecular_function
- response to hypoxia

Gene products: g0s2